Angiotensin Receptor Antagonists
Rattus norvegicus, Comparative Toxicogenomics Database, MeSH D057911

Interactions in context:
- Angiotensin Receptor Antagonists inhibits the reaction [Streptozocin results in increased expression of RELA protein] (PMID 20424485)
